Reaction: N-terminal L-methionyl-L-aspartyl-[protein] (MNXM1090510) + acetyl-CoA (MNXM1104266) = N-terminal N(alpha)-acetyl-L-methionyl-L-aspartyl-[protein] (MNXM1090511) + CoA (MNXM727276)
Not balanced or not checked.

The same reaction in each source database:
- Rhea: N-terminal L-methionyl-L-aspartyl-[protein] + acetyl-CoA = N-terminal N(alpha)-acetyl-L-methionyl-L-aspartyl-[protein] + CoA + H(+)

Names: N-terminal methionine N(alpha)-acetyltransferase NatB
EC numbers: 2.3.1.254 (N-terminal methionine N(alpha)-acetyltransferase NatB)
Source identifiers: Rhea 50480
MetaNetX MNXR169512
